GelT, Acetyltransferase (MITE MITE0000232; uniprot UPI001FE98693)

Cofactors: Coenzyme A
Enzyme identifier was found by manual search for precursor peptide in genome of Brevibacillus gelatini strain DSM 100115

Reaction 1: acetylation. Acetylation of single C-terminal lysin of gelatinamin B to prevent auto-toxicity.
  CC(C)[C@H](NC(=O)CNC(=O)[C@H](CCCNC(=N)N)NC(=O)CNC(=O)[C@H](Cc1c[nH]cn1)NC(=O)[C@H](CCCCN)NC(=O)CNC(=O)[C@@H]1CC(=O)N[C@@H](C)C(=O)N[C@@H](CCCCN)C(=O)N[C@@H](CCCCN)C(=O)N[C@@H](CO)C(=O)N[C@@H](CCCCN)C(=O)N2CCC[C@H]2C(=O)NCC(=O)N1)C(=O)N[C@@H](CCCCN)C(=O)N[C@@H](CCCCN)C(=O)NCC(=O)O => CC(=O)NCCCC[C@H](NC(=O)[C@H](CCCCN)NC(=O)[C@@H](NC(=O)CNC(=O)[C@H](CCCNC(=N)N)NC(=O)CNC(=O)[C@H](Cc1c[nH]cn1)NC(=O)[C@H](CCCCN)NC(=O)CNC(=O)[C@@H]1CC(=O)N[C@@H](C)C(=O)N[C@@H](CCCCN)C(=O)N[C@@H](CCCCN)C(=O)N[C@@H](CO)C(=O)N[C@@H](CCCCN)C(=O)N2CCC[C@H]2C(=O)NCC(=O)N1)C(C)C)C(=O)NCC(=O)O (Acetylation of gelatinamin B to Gelatinamin B-Ac.)
  reaction SMARTS: [#6:1]-[#6:2](/[#6@@:4](-[#6:104](-[#7:106]\[#6@:107](-[#6:113](-[#7:115]/[#6@:116](-[#6:122](-[#7:124]-[#6:125]-[#6:126](-[#8:128])=[#8:127])=[#8:123])-[#6:117]-[#6:118]-[#6:119]-[#6:120]-[#7:121])=[#8:114])-[#6:108]-[#6:109]-[#6:110]-[#6:111]-[#7:112])=[#8:105])-[#7:5]-[#6:6](-[#6:8]-[#7:9]-[#6:10](/[#6@@:12](-[#7:20]-[#6:21](-[#6:23]-[#7:24]-[#6:25](\[#6@@:27](-[#7:34]-[#6:35](\[#6@@:37](-[#7:43]-[#6:44](-[#6:46]-[#7:47]-[#6:48](\[#6@:50]1-[#7:55]-[#6:56](-[#6:58]-[#7:59]-[#6:60](/[#6@:62]2-[#7:66](-[#6:67](\[#6@@:69](-[#7:75]-[#6:76](/[#6@@:78](-[#7:81]-[#6:82](\[#6@@:84](-[#7:90]-[#6:91](/[#6@@:93](-[#7:99]-[#6:100](-[#6@@:102](\[#7:54]-[#6:52](=[#8:53])-[#6:51]-1)-[#6:103])=[#8:101])-[#6:94]-[#6:95]-[#6:96]-[#6:97]-[#7:98])=[#8:92])-[#6:85]-[#6:86]-[#6:87]-[#6:88]-[#7:89])=[#8:83])-[#6:79]-[#8:80])=[#8:77])-[#6:70]-[#6:71]-[#6:72]-[#6:73]-[#7:74])=[#8:68])-[#6:65]-[#6:64]-[#6:63]-2)=[#8:61])=[#8:57])=[#8:49])=[#8:45])-[#6:38]-[#6:39]-[#6:40]-[#6:41]-[#7:42])=[#8:36])-[#6:28]-[#6:29]1:[#7:33]:[#6:32]:[#7:31]:[#6:30]:1)=[#8:26])=[#8:22])-[#6:13]-[#6:14]-[#6:15]-[#7:16]-[#6:17](-[#7:19])=[#7:18])=[#8:11])=[#8:7])-[#6:3]>>[#6:1]-[#6:2](/[#6@@:4](-[#6:104](-[#7:106]\[#6@:107](-[#6:113](-[#7:115]/[#6@:116](-[#6:122](-[#7:124]-[#6:125]-[#6:126](-[#8:128])=[#8:127])=[#8:123])-[#6:117]-[#6:118]-[#6:119]-[#6:120]-[#7:121]-[#6](=[#8])-[#6])=[#8:114])-[#6:108]-[#6:109]-[#6:110]-[#6:111]-[#7:112])=[#8:105])-[#7:5]-[#6:6](-[#6:8]-[#7:9]-[#6:10](/[#6@@:12](-[#7:20]-[#6:21](-[#6:23]-[#7:24]-[#6:25](\[#6@@:27](-[#7:34]-[#6:35](\[#6@@:37](-[#7:43]-[#6:44](-[#6:46]-[#7:47]-[#6:48](\[#6@:50]1-[#7:55]-[#6:56](-[#6:58]-[#7:59]-[#6:60](/[#6@:62]2-[#7:66](-[#6:67](\[#6@@:69](-[#7:75]-[#6:76](/[#6@@:78](-[#7:81]-[#6:82](\[#6@@:84](-[#7:90]-[#6:91](/[#6@@:93](-[#7:99]-[#6:100](-[#6@@:102](\[#7:54]-[#6:52](=[#8:53])-[#6:51]-1)-[#6:103])=[#8:101])-[#6:94]-[#6:95]-[#6:96]-[#6:97]-[#7:98])=[#8:92])-[#6:85]-[#6:86]-[#6:87]-[#6:88]-[#7:89])=[#8:83])-[#6:79]-[#8:80])=[#8:77])-[#6:70]-[#6:71]-[#6:72]-[#6:73]-[#7:74])=[#8:68])-[#6:65]-[#6:64]-[#6:63]-2)=[#8:61])=[#8:57])=[#8:49])=[#8:45])-[#6:38]-[#6:39]-[#6:40]-[#6:41]-[#7:42])=[#8:36])-[#6:28]-[#6:29]1:[#7:33]:[#6:32]:[#7:31]:[#6:30]:1)=[#8:26])=[#8:22])-[#6:13]-[#6:14]-[#6:15]-[#7:16]-[#6:17](-[#7:19])=[#7:18])=[#8:11])=[#8:7])-[#6:3]
  evidence: Heterologous expression, In vitro assay, Knock-out studies; doi:10.64898/2025.12.02.691826
Reaction 2: acetylation. Acetylation of single C-terminal lysin of gelatinamin A to prevent auto-toxicity.
  CC(C)[C@@H]1NC(=O)CNC(=O)[C@H](CCCNC(=N)N)NC(=O)CNC(=O)[C@H](Cc2c[nH]cn2)NC(=O)[C@H](CCCCN)NC(=O)CNC(=O)[C@@H]2CC(=O)N[C@@H](C)C(=O)N[C@@H](CCCCNC(=O)[C@H](CCCCN)NC(=O)[C@H](CCCCN)NC1=O)C(=O)N[C@@H](CCCCN)C(=O)N[C@@H](CO)C(=O)N[C@@H](CCCCN)C(=O)N1CCC[C@H]1C(=O)NCC(=O)N2 => CC(=O)NCCCC[C@@H]1NC(=O)[C@H](CCCCN)NC(=O)[C@H](C(C)C)NC(=O)CNC(=O)[C@H](CCCNC(=N)N)NC(=O)CNC(=O)[C@H](Cc2c[nH]cn2)NC(=O)[C@H](CCCCN)NC(=O)CNC(=O)[C@@H]2CC(=O)N[C@@H](C)C(=O)N[C@@H](CCCCNC1=O)C(=O)N[C@@H](CCCCN)C(=O)N[C@@H](CO)C(=O)N[C@@H](CCCCN)C(=O)N1CCC[C@H]1C(=O)NCC(=O)N2 (Acetylation of gelatinamin A to Gelatinamin A-Ac.)
  reaction SMARTS: [#7:98]1-[#6:97]-[#6:96]-[#6:95]-[#6:94]-[#6@:93]2/[#6:91](-[#7:90]-[#6@:84](\[#6:82](-[#7:81]-[#6@:78](/[#6:76](-[#7:75]-[#6@:69](\[#6:67](-[#7:66]3-[#6:65]-[#6:64]-[#6:63]-[#6@:62]-3/[#6:60](-[#7:59]-[#6:58]-[#6:56](-[#7:55]-[#6@:50](\[#6:48](-[#7:47]-[#6:46]-[#6:44](-[#7:43]-[#6@:37](\[#6:35](-[#7:34]-[#6@:27](\[#6:25](-[#7:24]-[#6:23]-[#6:21](-[#7:20]-[#6@:12](/[#6:10](-[#7:9]-[#6:8]-[#6:6](-[#7:5]-[#6@@:4](/[#6:2](-[#6:3])-[#6:1])-[#6:104](=[#8:105])-[#7:106]\[#6@@:107](-[#6:108]-[#6:109]-[#6:110]-[#6:111]-[#7:112])-[#6:113](=[#8:114])-[#7:115]/[#6@@:116](-[#6:117]-[#6:118]-[#6:119]-[#6:120]-[#7:121])-[#6:122]-1=[#8:123])=[#8:7])=[#8:11])-[#6:13]-[#6:14]-[#6:15]-[#7:16]-[#6:17](=[#7:18])-[#7:19])=[#8:22])=[#8:26])-[#6:28]-[#6:29]1:[#6:30]:[#7:31]:[#6:32]:[#7:33]:1)=[#8:36])-[#6:38]-[#6:39]-[#6:40]-[#6:41]-[#7:42])=[#8:45])=[#8:49])-[#6:51]-[#6:52](=[#8:53])-[#7:54]\[#6@:102](-[#6:100](-[#7:99]-2)=[#8:101])-[#6:103])=[#8:57])=[#8:61])=[#8:68])-[#6:70]-[#6:71]-[#6:72]-[#6:73]-[#7:74])=[#8:77])-[#6:79]-[#8:80])=[#8:83])-[#6:85]-[#6:86]-[#6:87]-[#6:88]-[#7:89])=[#8:92]>>[#7:98]1-[#6:97]-[#6:96]-[#6:95]-[#6:94]-[#6@:93]2/[#6:91](-[#7:90]-[#6@:84](\[#6:82](-[#7:81]-[#6@:78](/[#6:76](-[#7:75]-[#6@:69](\[#6:67](-[#7:66]3-[#6:65]-[#6:64]-[#6:63]-[#6@:62]-3/[#6:60](-[#7:59]-[#6:58]-[#6:56](-[#7:55]-[#6@:50](\[#6:48](-[#7:47]-[#6:46]-[#6:44](-[#7:43]-[#6@:37](\[#6:35](-[#7:34]-[#6@:27](\[#6:25](-[#7:24]-[#6:23]-[#6:21](-[#7:20]-[#6@:12](/[#6:10](-[#7:9]-[#6:8]-[#6:6](-[#7:5]-[#6@@:4](/[#6:2](-[#6:3])-[#6:1])-[#6:104](=[#8:105])-[#7:106]\[#6@@:107](-[#6:108]-[#6:109]-[#6:110]-[#6:111]-[#7:112])-[#6:113](=[#8:114])-[#7:115]/[#6@@:116](-[#6:117]-[#6:118]-[#6:119]-[#6:120]-[#7:121]-[#6](=[#8])-[#6])-[#6:122]-1=[#8:123])=[#8:7])=[#8:11])-[#6:13]-[#6:14]-[#6:15]-[#7:16]-[#6:17](=[#7:18])-[#7:19])=[#8:22])=[#8:26])-[#6:28]-[#6:29]1:[#6:30]:[#7:31]:[#6:32]:[#7:33]:1)=[#8:36])-[#6:38]-[#6:39]-[#6:40]-[#6:41]-[#7:42])=[#8:45])=[#8:49])-[#6:51]-[#6:52](=[#8:53])-[#7:54]\[#6@:102](-[#6:100](-[#7:99]-2)=[#8:101])-[#6:103])=[#8:57])=[#8:61])=[#8:68])-[#6:70]-[#6:71]-[#6:72]-[#6:73]-[#7:74])=[#8:77])-[#6:79]-[#8:80])=[#8:83])-[#6:85]-[#6:86]-[#6:87]-[#6:88]-[#7:89])=[#8:92]
  evidence: Heterologous expression, In vitro assay, Knock-out studies; doi:10.64898/2025.12.02.691826

References: doi:10.64898/2025.12.02.691826, doi:10.1002/anie.202425134